Automatic matches of the figure's words to Homo sapiens gene names (unchecked): MFAP1, NT5C2, BRAP, MATN1

Caption: Oxidation reactions are important for nucleotide synthesis. A, simplified schematic of de novo nucleotide biosynthesis highlighting the redox reactions involved. Ribose is produced via the pentose phosphate pathway, and synthesis of purine and pyrimidine nucleotides involve oxidation reactions. Both purine and pyrimidine synthesis use aspartate, which is generated from the oxidation of either glucose or glutamine (see ). The use of oxygen to regenerate ubiquinone (Q) is also shown. B, formyl-THF, required for purine synthesis, is produced following the oxidation of one-carbon units derived from serine. Substrate oxidation is indicated in blue; substrate reduction is in pink; and products of oxidation reactions are in orange. Abbreviations used are: PRPP, phosphoribosyl pyrophosphate; Q, ubiquinone; QH2, ubiquinol; ribose-5-P, ribose-5-phosphate; THF, tetrahydrofolate.
Paper: The redox requirements of proliferating mammalian cells. Aaron M. Hosios, et al. J Biol Chem. 2018 May 18;293(20):7490-7498. PMC5961062, F4
Pathway figure: Oxidation reactions are important for nucleotide synthesis
